SynGO synapse annotation of Syngr3
GO-CAM causal activity model. Organism: Rattus norvegicus.
Rationale: In this study, Egaña et al. demonstrated that Synaptgyrin 3 interacts with the dopamine transporter (DAT) using the split-ubiquitin system (Fig. 1), immunoprecipitation (Fig. 2), immunocytochemistry (Fig. 3) and FRET (Fig. 4). The authors also show that the N-terminal part of DAT can bind to synaptic vesicles (Fig. 6). Then they used a dopamine uptake assay and showed that overexpression of synaptogyrin 3 increases dopamine uptake in MN9D cells (Fig. 7) and PC12 cells (Fig 8). Intriguingly, the increase of cellular dopamine uptake caused by synaptogyrin 3 is dependent on VMAT activity. Since in the presence of the VMAT inhibitor, no increase in dopamine uptake was observed, synaptogyrin 3 is suggested to link dopaminergic synaptic vesicle to the plasma membrane dopamine transporter, thus funneling dopamine sequestered from the extracellular space directly into synaptic vesicles.. Experimental description: PC12 cells were cultured in DMEM supplemented with 5% FBS, 5% horse serum, 1 mm glutamine, and 50 μg/ml each penicillin and streptomycin at 37°C in a humidified, 10% CO2 incubator and transfected using Lipofectamine 2000 (Invitrogen).
Gene products: Syngr3

Annotated activities:
1. activity of Syngr3 [PMID 19357284]
   part of: regulation of neurotransmitter uptake [PMID 19357284]